MNXR164683: reaction in the MetaNetX namespace

Reaction: 2 a reduced ferredoxin [iron-sulfur] cluster + 2 H(+) + Rifamycin W + O2 = 2 an oxidized ferredoxin [iron-sulfur] cluster + Rif5 intermediate 1 + H2O
Mass and charge balanced.
Compounds:
- a reduced ferredoxin [iron-sulfur] cluster (MNXM169; metacycM:Reduced-ferredoxins), Fe2S2*8, charge 1, SMILES [*][*][Fe+2]1([*][*])[S-2][Fe+3]([*][*])([*][*])[S-2]1
- H(+) (MNXM1; mnx:PROTON), H, charge 1, SMILES [H+]
- Rifamycin W (MNXM734367; chebi:32099), C35H45NO11, charge 0, SMILES CC1=C(O)C2=C3C(=O)C=C(NC(=O)/C(C)=C\C=C\[C@H](C)[C@H](O)[C@@H](C)[C@@H](O)[C@@H](C)[C@H](O)[C@H](C)[C@@H](O)[C@@H](CO)/C=C(\C)C2=O)C(=O)C3=C1O
- O2 (MNXM735438; chebi:15379), O2, charge 0, SMILES O=O
- an oxidized ferredoxin [iron-sulfur] cluster (MNXM178; metacycM:Oxidized-ferredoxins), Fe2S2*8, charge 2, SMILES [*][*][Fe+3]1([*][*])[S-2][Fe+3]([*][*])([*][*])[S-2]1
- Rif5 intermediate 1 (MNXM819259; metacycM:CPD-21870), C35H45NO12, charge 0, SMILES CC1=C(O)C2=C3C(=O)C=C(NC(=O)/C(C)=C\C=C\[C@H](C)[C@H](O)[C@@H](C)[C@@H](O)[C@@H](C)[C@H](O)[C@H](C)[C@@H](O)[C@@H](CO)/C(O)=C(/C)C(=O)C3=C1O)C2=O
- H2O (WATER; mnx:WATER), H2O, charge 0, SMILES [H]O[H]

The same reaction in each source database:
- MetaCyc RXN-20252: rifamycin W + dioxygen + 2 a reduced ferredoxin [iron-sulfur] cluster + 2 H+ => Rif5 intermediate 1 + H2O + 2 an oxidized ferredoxin [iron-sulfur] cluster
